Organism: Homo sapiens
Source: DisGeNet, disease

Members (11):
1. ATRX, BAP1, BRAF, CDKN1B, DAXX, MEN1, PTHLH, SSTR1, SSTR2, SSTR3, TYMS

Category: Neuroendocrine Tumors